Mycoplasma genitalium G37: enzymatic reactions outside pathways, EC 2.1

Source: MgenCyc

Reactions:
- adenine [c] + S-Adenosyl-L-methionine [c] => S-Adenosyl-L-homocysteine [c] + hydrogen ion [c] + 6-methyladenine [c] (EC 2.1.1.72; DNA_RM_MunI_Methylation)
   enzyme: MunI DNA restriction/modification, DNA base methylation (adenine ==> 6-methyladenine; S-Adenosyl-L-methionine), encoded by adenine-specific DNA modification methylase (MG_184); located in c
- S-Adenosyl-L-methionine [c] + GMP [c] => S-Adenosyl-L-homocysteine [c] + 7-methylguanosine monophosphate [c] (EC 2.1.1.33; MG471_MODIFICATION_001)
   enzyme: tRNA (guanine-N(7)-)-methyltransferase, encoded by tRNA (guanine-N(7)-)-methyltransferase (MG_347); located in c
- S-Adenosyl-L-methionine [c] + GMP [c] => S-Adenosyl-L-homocysteine [c] + 7-methylguanosine monophosphate [c] (EC 2.1.1.33; MG472_MODIFICATION_001)
   enzyme: tRNA (guanine-N(7)-)-methyltransferase, encoded by tRNA (guanine-N(7)-)-methyltransferase (MG_347); located in c
- S-Adenosyl-L-methionine [c] + GMP [c] => S-Adenosyl-L-homocysteine [c] + hydrogen ion [c] + 1-methylguanosine monophosphate [c] (EC 2.1.1.31; MG484_MODIFICATION_001)
   enzyme: tRNA (guanine-N(1)-)-methyltransferase, encoded by tRNA (guanine-N1)-methyltransferase (MG_445); located in c
- S-Adenosyl-L-methionine [c] + GMP [c] => S-Adenosyl-L-homocysteine [c] + 7-methylguanosine monophosphate [c] (EC 2.1.1.33; MG484_MODIFICATION_002)
   enzyme: tRNA (guanine-N(7)-)-methyltransferase, encoded by tRNA (guanine-N(7)-)-methyltransferase (MG_347); located in c
- S-Adenosyl-L-methionine [c] + GMP [c] => S-Adenosyl-L-homocysteine [c] + 7-methylguanosine monophosphate [c] (EC 2.1.1.33; MG485_MODIFICATION_001)
   enzyme: tRNA (guanine-N(7)-)-methyltransferase, encoded by tRNA (guanine-N(7)-)-methyltransferase (MG_347); located in c
- S-Adenosyl-L-methionine [c] + GMP [c] => S-Adenosyl-L-homocysteine [c] + 7-methylguanosine monophosphate [c] (EC 2.1.1.33; MG486_MODIFICATION_001)
   enzyme: tRNA (guanine-N(7)-)-methyltransferase, encoded by tRNA (guanine-N(7)-)-methyltransferase (MG_347); located in c
- S-Adenosyl-L-methionine [c] + GMP [c] => S-Adenosyl-L-homocysteine [c] + hydrogen ion [c] + 1-methylguanosine monophosphate [c] (EC 2.1.1.31; MG487_MODIFICATION_001)
   enzyme: tRNA (guanine-N(1)-)-methyltransferase, encoded by tRNA (guanine-N1)-methyltransferase (MG_445); located in c
- ATP [c] + L-Methionine [c] => AMP [c] + diphosphate [c] (EC 2.1.2.9; MG488_Aminoacylation)
   enzyme: formyl-methionyl-tRNA (MG488) aminoacylation, encoded by methionyl-tRNA synthetase (MG_021); located in c
- 10-formyl-tetrahydrofolate [c] + L-Methionine [c] => N-Formyl-L-methionine [c] + 5,6,7,8-Tetrahydrofolate [c] (EC 2.1.2.9; MG488_Formyltransferase)
   enzyme: methionyl-tRNA (MG488) formyltransferase, encoded by methionyl-tRNA formyltransferase (MG_365); located in c
- S-Adenosyl-L-methionine [c] + GMP [c] => S-Adenosyl-L-homocysteine [c] + 7-methylguanosine monophosphate [c] (EC 2.1.1.33; MG488_MODIFICATION_001)
   enzyme: tRNA (guanine-N(7)-)-methyltransferase, encoded by tRNA (guanine-N(7)-)-methyltransferase (MG_347); located in c
- S-Adenosyl-L-methionine [c] + GMP [c] => S-Adenosyl-L-homocysteine [c] + 7-methylguanosine monophosphate [c] (EC 2.1.1.33; MG490_MODIFICATION_001)
   enzyme: tRNA (guanine-N(7)-)-methyltransferase, encoded by tRNA (guanine-N(7)-)-methyltransferase (MG_347); located in c
- S-Adenosyl-L-methionine [c] + GMP [c] => S-Adenosyl-L-homocysteine [c] + 7-methylguanosine monophosphate [c] (EC 2.1.1.33; MG492_MODIFICATION_001)
   enzyme: tRNA (guanine-N(7)-)-methyltransferase, encoded by tRNA (guanine-N(7)-)-methyltransferase (MG_347); located in c
- S-Adenosyl-L-methionine [c] + GMP [c] => S-Adenosyl-L-homocysteine [c] + 7-methylguanosine monophosphate [c] (EC 2.1.1.33; MG497_MODIFICATION_001)
   enzyme: tRNA (guanine-N(7)-)-methyltransferase, encoded by tRNA (guanine-N(7)-)-methyltransferase (MG_347); located in c
- S-Adenosyl-L-methionine [c] + GMP [c] => S-Adenosyl-L-homocysteine [c] + 7-methylguanosine monophosphate [c] (EC 2.1.1.33; MG501_MODIFICATION_001)
   enzyme: tRNA (guanine-N(7)-)-methyltransferase, encoded by tRNA (guanine-N(7)-)-methyltransferase (MG_347); located in c
- S-Adenosyl-L-methionine [c] + GMP [c] => S-Adenosyl-L-homocysteine [c] + 7-methylguanosine monophosphate [c] (EC 2.1.1.33; MG504_MODIFICATION_001)
   enzyme: tRNA (guanine-N(7)-)-methyltransferase, encoded by tRNA (guanine-N(7)-)-methyltransferase (MG_347); located in c
- S-Adenosyl-L-methionine [c] + GMP [c] => S-Adenosyl-L-homocysteine [c] + hydrogen ion [c] + 1-methylguanosine monophosphate [c] (EC 2.1.1.31; MG508_MODIFICATION_001)
   enzyme: tRNA (guanine-N(1)-)-methyltransferase, encoded by tRNA (guanine-N1)-methyltransferase (MG_445); located in c
- S-Adenosyl-L-methionine [c] + GMP [c] => S-Adenosyl-L-homocysteine [c] + 7-methylguanosine monophosphate [c] (EC 2.1.1.33; MG509_MODIFICATION_001)
   enzyme: tRNA (guanine-N(7)-)-methyltransferase, encoded by tRNA (guanine-N(7)-)-methyltransferase (MG_347); located in c
- S-Adenosyl-L-methionine [c] + GMP [c] => S-Adenosyl-L-homocysteine [c] + 7-methylguanosine monophosphate [c] (EC 2.1.1.33; MG510_MODIFICATION_001)
   enzyme: tRNA (guanine-N(7)-)-methyltransferase, encoded by tRNA (guanine-N(7)-)-methyltransferase (MG_347); located in c
- S-Adenosyl-L-methionine [c] + GMP [c] => S-Adenosyl-L-homocysteine [c] + 7-methylguanosine monophosphate [c] (EC 2.1.1.33; MG511_MODIFICATION_001)
   enzyme: tRNA (guanine-N(7)-)-methyltransferase, encoded by tRNA (guanine-N(7)-)-methyltransferase (MG_347); located in c
- S-Adenosyl-L-methionine [c] + GMP [c] => S-Adenosyl-L-homocysteine [c] + 7-methylguanosine monophosphate [c] (EC 2.1.1.33; MG512_MODIFICATION_001)
   enzyme: tRNA (guanine-N(7)-)-methyltransferase, encoded by tRNA (guanine-N(7)-)-methyltransferase (MG_347); located in c
- S-Adenosyl-L-methionine [c] + GMP [c] => S-Adenosyl-L-homocysteine [c] + 7-methylguanosine monophosphate [c] (EC 2.1.1.33; MG514_MODIFICATION_001)
   enzyme: tRNA (guanine-N(7)-)-methyltransferase, encoded by tRNA (guanine-N(7)-)-methyltransferase (MG_347); located in c
- S-Adenosyl-L-methionine [c] + GMP [c] => S-Adenosyl-L-homocysteine [c] + hydrogen ion [c] + 1-methylguanosine monophosphate [c] (EC 2.1.1.31; MG519_MODIFICATION_001)
   enzyme: tRNA (guanine-N(1)-)-methyltransferase, encoded by tRNA (guanine-N1)-methyltransferase (MG_445); located in c
- S-Adenosyl-L-methionine [c] + GMP [c] => S-Adenosyl-L-homocysteine [c] + 7-methylguanosine monophosphate [c] (EC 2.1.1.33; MG519_MODIFICATION_002)
   enzyme: tRNA (guanine-N(7)-)-methyltransferase, encoded by tRNA (guanine-N(7)-)-methyltransferase (MG_347); located in c
- S-Adenosyl-L-methionine [c] + GMP [c] => S-Adenosyl-L-homocysteine [c] + 7-methylguanosine monophosphate [c] (EC 2.1.1.33; MG523_MODIFICATION_001)
   enzyme: tRNA (guanine-N(7)-)-methyltransferase, encoded by tRNA (guanine-N(7)-)-methyltransferase (MG_347); located in c
- S-Adenosyl-L-methionine [c] + GMP [c] => S-Adenosyl-L-homocysteine [c] + hydrogen ion [c] + N(2)-methylguanosine monophosphate [c] (EC 2.1.1.52; MGrrnA16S_MODIFICATION_001)
   enzyme: 16S rRNA (guanine-N(2)-)-methyltransferase, encoded by methyltransferase GidB (MG_380); located in c
- S-Adenosyl-L-methionine [c] + AMP [c] => S-Adenosyl-L-homocysteine [c] + hydrogen ion [c] + N(6)-methyladenine monophosphate [c] (EC 2.1.1.48; MGrrnA16S_MODIFICATION_003)
   enzyme: 16S rRNA (adenine-N(6)-)-methyltransferase, encoded by dimethyladenosine transferase (MG_463); located in c
- S-Adenosyl-L-methionine [c] + N(6)-methyladenine monophosphate [c] => S-Adenosyl-L-homocysteine [c] + hydrogen ion [c] + N6,N6-dimethyladenosine monophosphate [c] (EC 2.1.1.48; MGrrnA16S_MODIFICATION_004)
   enzyme: 16S rRNA (adenine-N(6)-)-methyltransferase, encoded by dimethyladenosine transferase (MG_463); located in c
- S-Adenosyl-L-methionine [c] + AMP [c] => S-Adenosyl-L-homocysteine [c] + hydrogen ion [c] + N(6)-methyladenine monophosphate [c] (EC 2.1.1.48; MGrrnA16S_MODIFICATION_005)
   enzyme: 16S rRNA (adenine-N(6)-)-methyltransferase, encoded by dimethyladenosine transferase (MG_463); located in c
- S-Adenosyl-L-methionine [c] + N(6)-methyladenine monophosphate [c] => S-Adenosyl-L-homocysteine [c] + hydrogen ion [c] + N6,N6-dimethyladenosine monophosphate [c] (EC 2.1.1.48; MGrrnA16S_MODIFICATION_006)
   enzyme: 16S rRNA (adenine-N(6)-)-methyltransferase, encoded by dimethyladenosine transferase (MG_463); located in c
- S-Adenosyl-L-methionine [c] + GMP [c] => S-Adenosyl-L-homocysteine [c] + 2'-O-methylguanosine monophosphate [c] + hydrogen ion [c] (EC 2.1.1.52; MGrrnA23S_MODIFICATION_004)
   enzyme: 23S rRNA (guanine-N(2)-)-methyltransferase, encoded by 23S rRNA methyltransferase; G2251 (MG_252); located in c
